A KEGG ortholog group

## Functional classification
* KEGG Orthology (KO) > Not Included in Pathway or Brite > Unclassified: signaling and cellular processes > Signaling proteins

The ortholog described above: noelin-3
KEGG ortholog K25446
Symbol: OLFM3

## Genes in model organisms
* Homo sapiens (human): OLFM3
* Mus musculus (house mouse): Olfm3
* Rattus norvegicus (rat): Olfm3
* Danio rerio (zebrafish): olfm3b, olfm3a

## References
* Torrado M et al. Optimedin: a novel olfactomedin-related protein that interacts with myocilin. Hum Mol Genet 11:1291-301 (2002) doi:10.1093/hmg/11.11.1291
* Zeng LC et al. Elucidation of subfamily segregation and intramolecular coevolution of the olfactomedin-like proteins by comprehensive phylogenetic analysis and gene expression pattern assessment. FEBS Lett 579:5443-53 (2005) doi:10.1016/j.febslet.2005.08.064
